Parkinson’s Disease (PD)-Related Gene Pathways Are Implicated in Astrocytes
The Role of Astrocyte Dysfunction in Parkinson’s Disease Pathogenesis. Heather D.E. Booth, et al. Trends Neurosci. 2017 Jun;40(6):358-370. PMC5462417, F2

Parkinson’s Disease (PD)-Related Gene Pathways Are Implicated in Astrocytes. Parkin and PINK1 regulate proliferation, which, in the case of PINK1, occurs through the EGF signalling pathway. PINK1, Parkin, GBA, and DJ-1 have all been shown to have a role in the maintenance of healthy mitochondria. Astrocyte α-synuclein (α-SYN) regulates the uptake and distribution of arachidonic acid (AA), which is released from phospholipids by Group VI Ca2+-independent phospholipase A2 (iPLA2). DJ-1 regulates the stability of lipid rafts, therefore maintaining the glutamate transporter GLAST at the membrane. Additionally, DJ-1 is involved in the termination of TLR4 signalling via receptor endocytosis, and the inhibition of the IFN-γ inflammatory response. iPLA2 is upregulated in response to TLR4 signalling and increases the calcium load in the endoplasmic reticulum. Extracellular α-SYN can be endocytosed via a TLR4-independent process and degraded by the lysosome. At high concentrations, extracellular α-SYN activates TLR4 signalling that is not terminated by receptor endocytosis. GBA mutations can disrupt degradation of proteins via the autophagy pathway. Leucine-rich repeat kinase 2 (LRRK2) regulates fusion and/or degradation in the autophagy pathway and, alongside lysosomal type 5 ATPase (ATP13A2), may have a role in the control of lysosomal pH. ATP13A2 levels maintain the stability of the lysosome and prevent its contents from leaking into the cytosol, which can result in activation of the NLPR3 inflammasome. Abbreviation: LPS, lipopolysaccharide.

Possible Homo sapiens genes, matched automatically to the figure's text: LRRK2, PRKN, IFNA1, PLA2G6, PARK7, EGF
